Reaction: UDP-2-acetamido-3-amino-2,3-dideoxy-alpha-D-glucuronate:2-oxoglutarate aminotransferase
KEGG reaction R10141

Equation
UDP-2-acetamido-2-deoxy-alpha-D-ribo-hex-3-uluronate + L-Glutamate <=> UDP-2-acetamido-3-amino-2,3-dideoxy-alpha-D-glucuronate + 2-Oxoglutarate

Compounds
L-Glutamate (C00025, C5H9NO4)
2-Oxoglutarate (C00026, C5H6O5)
UDP-2-acetamido-3-amino-2,3-dideoxy-alpha-D-glucuronate (C20359, C17H26N4O17P2)
UDP-2-acetamido-2-deoxy-alpha-D-ribo-hex-3-uluronate (C20395, C17H23N3O18P2)

Substrate-product pairs
L-Glutamate / 2-Oxoglutarate (RC00006)
UDP-2-acetamido-3-amino-2,3-dideoxy-alpha-D-glucuronate / UDP-2-acetamido-2-deoxy-alpha-D-ribo-hex-3-uluronate (RC00781)

Pathways
Biosynthesis of various nucleotide sugars (map00541)
Metabolic pathways (map01100)
Biosynthesis of nucleotide sugars (map01250)

Modules
UDP-ManNAc3NAcA biosynthesis, UDP-GlcNAc => UDP-ManNAc3NAcA (M01035)

Enzymes
UDP-2-acetamido-2-deoxy-ribo-hexuluronate aminotransferase (EC 2.6.1.98)

Orthologs
UDP-2-acetamido-2-deoxy-ribo-hexuluronate aminotransferase (wbpE, wlbC, K13017)

Cross-references
RHEA: 33586
